Reaction: O-Phospho-L-serine + Indole <-> Phosphate + L-Tryptophan (SABIO-RK)
MetaNetX Reaction: MNXR172579

Arabidopsis thaliana: tryptophan synthase (indole-salvaging) (EC 4.2.1.122).
  - Indole + O-Phospho-L-serine => Phosphate + L-Tryptophan; cofactor Pyridoxal phosphate; recombinant; pH 7.5, 30 °C; kcat 0.015 s^-1, concentration(Pyridoxal phosphate) 4e-05 M, concentration(Indole) 0.0001 M, kcat/Km(O-Phospho-L-serine) 1500 M^-1 s^-1, concentration(unknown compound) 1e-05 M, Km(O-Phospho-L-serine) 1e-05 M, concentration(O-Phospho-L-serine) 0 to 0.0005 M
Thermotoga maritima: tryptophan synthase (indole-salvaging) (EC 4.2.1.122), trpB2 (Q9WZ09).
  - Indole + O-Phospho-L-serine => Phosphate + L-Tryptophan; cofactor Pyridoxal phosphate; recombinant; pH 7.5, 80 °C; concentration(Pyridoxal phosphate) 4e-05 M, Km(O-Phospho-L-serine) 0.000316 M, concentration(O-Phospho-L-serine) 0 to 0.005 M, kcat 0.416 s^-1, concentration(Indole) 0.0001 M, concentration(unknown compound) 2e-06 M, kcat/Km(O-Phospho-L-serine) 1300 M^-1 s^-1